MNXR205176: reaction in the MetaNetX namespace

Reaction: N-acylsphingosine + phosphocholine = Sphingomyelin (homo sapiens) + H2O
Not balanced or not checked.

The same reaction in each source database:
- VMH HMR_0795: Water + sphingomyelin betaine => h + N-acylsphingosine + choline phosphate(1-)
- VMH SMPD3g: Water + sphingomyelin betaine => h + N-acylsphingosine + choline phosphate(1-)
- VMH SMPD3l: Water + sphingomyelin betaine => h + N-acylsphingosine + choline phosphate(1-)
- VMH SPMD3n: Water + sphingomyelin betaine => h + N-acylsphingosine + choline phosphate(1-)
